Curated chemical-gene interactions, Comparative Toxicogenomics Database
Organism: Oryctolagus cuniculus

The compound results in increased expression of mRNA:
- PTGS2 (PMID 9375567)

The compound results in increased expression of protein:
- PTGS2 (PMID 9375567)

Interactions in context:
- 1,2-bis(2-aminophenoxy)ethane-N,N,N',N'-tetraacetic acid inhibits the reaction [the compound results in increased expression of PTGS2 mRNA] (PMID 9375567)
- the compound promotes the reaction [Calcimycin results in increased expression of PTGS2 mRNA] (PMID 9375567)
- BN 50730 inhibits the reaction [the compound results in increased expression of PTGS2 mRNA] (PMID 9375567)
- BN 50730 inhibits the reaction [the compound results in increased expression of PTGS2 protein] (PMID 9375567)
- Calcium promotes the reaction [the compound results in increased expression of PTGS2 mRNA] (PMID 9375567)
- Dactinomycin inhibits the reaction [the compound results in increased expression of PTGS2 mRNA] (PMID 9375567)

Compound: 1-O-hexadecyl-2-N-methylcarbamylphosphatidylcholine (MeSH C053479)
